Organism: Homo sapiens
Source: UniProt location, location

Members (155):
1. ABCB6, ACSL1, ACSL3, ACSL4, ACSL5, ACSL6, AKAP1, ARMC1, ARMC10, ARMC12, ARMCX1, ARMCX2, ARMCX3, ARMCX6, ATAD1, ATF2, BAD, BAK1, BAX, BCL2, BCL2L1, BID, BNIP3, BNIP3L, BOK, BRI3BP, CISD1, CISD2, CNR1, COX14, CPT1A, CPT1B, CYB5B, CYB5R3, DELE1, DMPK, DNM1L, EXD2, FAM210B, FATE1, FBXL4, FIS1, FOXO3, FUNDC1, FUNDC2, GDAP1, GK, GK2, GK3, GPAM
2. GPAT2, HADHB, HK1, HK2, KMO, LETMD1, LRRK2, MAOA, MAOB, MAPKAP1, MARCHF5, MAVS, MFF, MFI, MFN1, MFN2, MGARP, MGST1, MGST3, MIEF1, MIEF2, MIGA1, MIGA2, MISFA, MLXIP, MOAP1, MSTO1, MTARC1, MTARC2, MTCH1, MTCH2, MTFR1L, MTOR, MTX1, MTX2, MTX3, MUL1, MYO19, MYOC, NLRX1, NME3, PDE2A, PGAM5, PGRMC1, PI4KB, PIGBOS1, PINK1, PLA2G2A, PLD6, PPP1R15A
3. PPP2R2B, PRKN, PRNP, PTRH2, QTRT1, QTRT2, RAB32, RHOT1, RHOT2, RMDN3, RNF185, RPS6KB1, RSAD2, RTN4IP1, SAMM50, SFXN2, SH3GLB1, SLC25A46, SLC25A47, SLC44A1, SLC44A2, SLC8A3, SMIM26, SNN, SOX10, SPATA18, SPATA19, STING1, STMP1, SYNJ2BP, TAFAZZIN, THG1L, TOMM20, TOMM20L, TOMM22, TOMM34, TOMM40, TOMM40L, TOMM5, TOMM6, TOMM7, TOMM70, TRAF3IP3, TRIM14, UBB, UBC, USP30, VAMP1, VAT1, VDAC1
4. VDAC2, VDAC3, VPS13A, VPS13C, ZNFX1

Category: Mitochondrion outer membrane